Reaction: Succinyl-CoA + D-Tryptophan <-> Coenzyme A + N-Succinyl-D-tryptophan (SABIO-RK)

Geobacillus kaustophilus: Acyltransferases (EC 2.3.1), GK0925 (Q5L1H0). Source: Evolution of enzymatic activities in the enolase superfamily: N-succinylamino acid racemase and a new pathway for the irreversible conversion of D- to L-amino acids (PMID 16584181).
  - D-Tryptophan + Succinyl-CoA => N-Succinyl-D-tryptophan + Coenzyme A; recombinant; pH 7.9, 25 °C; kcat 1.4 ± 0.1 s^-1, kcat/Km(D-Tryptophan) 5600 ± 100 M^-1 s^-1, Km(D-Tryptophan) 0.00025 ± 5e-05 M, concentration(Succinyl-CoA) 0.005 M